RHEA:36399: Delta(24)-sterol reductase

Enzyme classification: EC 1.3.1.72, Delta(24)-sterol reductase
Equation: 5alpha-cholest-8-en-3beta-ol + NADP(+) = zymosterol + NADPH + H(+)
Left side:
- 5alpha-cholest-8-en-3beta-ol [5α-cholest-8-en-3β-ol]: CHEBI:16608; formula C27H46O, charge 0; SMILES CC(C)CCC[C@@H](C)[C@H]1CC[C@H]2C3=C(CC[C@]12C)[C@@]1(C)CC[C@H](O)C[C@@H]1CC3
- NADP(+) [NADP(3−)]: CHEBI:58349; formula C21H25N7O17P3, charge -3; SMILES NC(=O)c1ccc[n+]([C@@H]2O[C@H](COP(=O)([O-])OP(=O)([O-])OC[C@H]3O[C@@H](n4cnc5c(N)ncnc54)[C@H](OP(=O)([O-])[O-])[C@@H]3O)[C@@H](O)[C@H]2O)c1
Right side:
- zymosterol: CHEBI:18252; formula C27H44O, charge 0; SMILES CC(C)=CCC[C@@H](C)[C@H]1CC[C@H]2C3=C(CC[C@]12C)[C@@]1(C)CC[C@H](O)C[C@@H]1CC3
- NADPH [NADPH(4−)]: CHEBI:57783; formula C21H26N7O17P3, charge -4; SMILES NC(=O)C1=CN([C@@H]2O[C@H](COP(=O)([O-])OP(=O)([O-])OC[C@H]3O[C@@H](n4cnc5c(N)ncnc54)[C@H](OP(=O)([O-])[O-])[C@@H]3O)[C@@H](O)[C@H]2O)C=CC1
- H(+) [hydron]: CHEBI:15378; formula H, charge 1; SMILES [H+]
Reaction SMILES (left to right): [H][C@@]12CCC3=C(CC[C@@]4(C)[C@@]3([H])CC[C@]4([H])[C@H](C)CCCC(C)C)[C@@]1(C)CC[C@H](O)C2.NC(=O)C1=CC=C[N+]([C@@H]2O[C@H](COP(=O)([O-])OP(=O)([O-])OC[C@H]3O[C@@H](N4C=NC5=C4N=CN=C5N)[C@H](OP(=O)([O-])[O-])[C@@H]3O)[C@@H](O)[C@H]2O)=C1>>[H][C@@]12CCC3=C(CC[C@@]4(C)[C@@]3([H])CC[C@]4([H])[C@H](C)CCC=C(C)C)[C@@]1(C)CC[C@H](O)C2.NC(=O)C1=CN([C@@H]2O[C@H](COP(=O)([O-])OP(=O)([O-])OC[C@H]3O[C@@H](N4C=NC5=C4N=CN=C5N)[C@H](OP(=O)([O-])[O-])[C@@H]3O)[C@@H](O)[C@H]2O)C=CC1.[H+]
Status: approved, chemically balanced.
Cross-references: Reactome R-HSA-6807064.4; KEGG R07498

Enzymes curated in Swiss-Prot (5 proteins, 5 organisms):
- Mus musculus (Mouse): Dhcr24, Delta(24)-sterol reductase (Q8VCH6; physiological direction right-to-left; experimental; PMID:26114596)
- Caenorhabditis elegans: dhcr-24, Delta(24)-sterol reductase homolog dhcr-24 (O17397; physiological direction right-to-left; by similarity)
- Homo sapiens (Human): DHCR24, Delta(24)-sterol reductase (Q15392; physiological direction right-to-left; by similarity)
- Macaca fascicularis (Crab-eating macaque) (Cynomolgus monkey): DHCR24, Delta(24)-sterol reductase (Q60HC5; physiological direction right-to-left; by similarity)
- Rattus norvegicus (Rat): Dhcr24, Delta(24)-sterol reductase (Q5BQE6; physiological direction right-to-left; by similarity)

Literature: PMID:23583456, PMID:26114596, PMID:9291139
